ASB1 (ankyrin repeat and SOCS box containing 1)
Signalling relations curated in SPIKE. Organism: Homo sapiens.

- Interacts with: RNF7 (IP) [PMID 16325183]; CUL5 (IP) [PMID 16325183]